Pathway figure: Schematic summary of biosynthesis pathway of the main HCAAs reported in rice
Paper: Hydroxycinnamic acid amides in rice: biosynthesis, distribution, function, and implication for crop development. Rongrong Xue, et al. Front Plant Sci. 2025;16(NA). PMC12158696, F1
Candidate Homo sapiens genes, from OCR of the figure and alias matching: PAM, LRIT1, SHCBP1, LYST, APCDD1, AZIN2, GADL1, CPA1, CTH, SLC2A1, COMT, CAD, DFFB, ACOD1, SLC19A2, LCT

Caption: Schematic summary of biosynthesis pathway of the main HCAAs reported in rice. HCAAs are produced by inducible HTs acting on free amine of polyamines or aromatic monoamines and the thioester derivatives of phenolic acids produced through phenylpropanoid pathway, which also regulate the biosynthesis of flavonoid and lignin. Abbreviations of some key enzymes in different metabolic process are indicated. Phenylpropanoid: PAL, phenylalanine ammonia lyase; C4H, cinnamic acid 4hydroxylase; 4CL, 4-coumarate‐CoA ligase; HCT, hydroxycinnamoyl:shikimate/quinate hydroxycinnamoyl transferase; CSE, caffeoyl shikimate esterase; COMT, caffeate/5‐hydroxyferulate 3‐O‐methyltransferase; F5H, ferulate 5‐hydroxylase. Flavonoid: CHS, chalcone synthase; CHI, chalcone isomerase; F3H, flavanone 3‐hydroxylase; F3’H, flavanone 3′‐hydroxylase; FLS, flavonol synthase; NOMT, naringenin 7-O-methyltransferase (Sakuranetin). Lignin: CCR, cinnamoyl‐CoA reductase; CAD, cinnamyl alcohol dehydrogenase; POD, peroxidases; LAC, Laccases. Polyamine: ADC, arginine decarboxylase; AIH, agmatine iminohydrolase; CPA, carbamoylputrescine amidohydrolase; SPDS, spermidine synthase; SPMS, spermine synthase. HCAA: HTs, N-hydroxycinnamoyl transferases; THT, tyramine hydroxycinnamoyl transferase; TBT, tryptamine hydroxycinnamoyl transferase; AHT, agmatine hydroxycinnamoyl transferase; PHT, putrescine hydroxycinnamoyl transferase; SHT, spermidine hydroxycinnamoyl transferase
